Curated chemical-gene interactions, Comparative Toxicogenomics Database
Organism: Homo sapiens

The compound analog results in increased expression of mRNA:
- A2M, ABCB6, ACKR1, ADAM17, ADRM1, ALOXE3, ANKRD11, ASB3, BAG1, BAG3, BBLN, C11orf96, CASP4, CCNG2, CDKN1A, CDKN1C, CDKN2A, CLPB, COL18A1, COL4A4, COX17, CRYAB, CXCL8, CYP1A1, CYP1B1, CYP27A1, DDR2, DMBT1, DNAJA1, DNAJB6, DRG2, EDNRB, ELANE, FKBP4, FKBP8, FMO1, G6PD, GBA1, GDF15, GLUL, GOT1, GPX3, GREM2, GRPEL2, GSTM3, HBEGF, HMOX1, HOXD13, HSP90AA1, HSPA1A, HSPA1L, HSPA6, HSPA8, HSPA9, HSPH1, IER5, IGF2R, IL15, INHBA, ITGB4, JAK2, JUN, JUNB, KRT1, KRT37, LAMA3, LAMA5, LAMB3, LGALS8, LONP1, LTBP4, MAP2K2, MCL1, MFAP2, MFAP3, MFAP5, MGST1, MMP10, MYC, MYLK, NAB2, NBN, NFKB1, NFKB2, NR4A1, OGA, PALLD, PDGFA, PEX11A, PLAC9, PLIN2, POR, PORCN, POU2F1, PPP3R1, PSAP, PSMB4, PSMD7, PTGS2, PTPRH, RAB2A, RAD23A, RXRB, S100A7, S100A8, SLIT1, SOCS2, SOD1, SOD2, ST13, STAT3, TNFAIP8, TNFRSF10D, TNFSF9, TP73, TXN, UGGT1, WNT5A, XBP1 (PMID 23825117)

The compound analog results in decreased expression of mRNA:
- ABCG2, ACTB, AKT1, ALDH1A1, ANXA2, ATP5MC1, BARD1, BDP1, BIRC5, BMP4, BRCA1, CASP6, CAV1, CCN1, CCN2, CCN3, CCNA2, CCNB2, CCND1, CCNE1, CCNF, CCT6A, CDK1, CDK2, CDKN2C, CHEK1, CHTF18, COL13A1, CYP2E1, CYP4A11, DDB2, DYRK1A, EBAG9, ECT2, EI24, EMP1, ENG, EPHA2, FABP5, FANCG, FBN1, FCGR3A, FEN1, FLOT2, GJA4, GJA5, GPX1, HMGB2, HSP90B1, HSPD1, HYOU1, IDO1, IGFBP4, KRT18, KRT7, KRT86, LDHB, LOX, MAGEC2, MAPK11, MAPK8, MATR3, MC3R, MCAM, MCM5, MCM7, MKI67, MLH1, MPHOSPH6, MSH6, MTA1, NME1, NRP1, NUCKS1, PARP1, PCNA, PDIA4, PDIA6, PGAM1, PGF, PLOD1, POLD2, PPIL4, PRKDC, PTX3, PYCARD, RASA2, RBM3, RFC2, RFC4, RPA1, SLIT3, SP100, STAT1, STMN1, TCF4, TFDP1, TGFB2, TGFBI, THBS1, TJP2, TK1, TNFSF10, TOP2A, TPM1, TRAP1, TST, TUBB, TYMS, WSB1, XRCC5 (PMID 23825117)

The compound analog results in increased expression of protein:
- HMOX1, PTGS2 (PMID 23825117)

Interactions in context:
- [the compound analog binds to titanium dioxide] which results in decreased expression of ALDH1A1 mRNA (PMID 23825117)
- [the compound analog binds to titanium dioxide] which results in decreased expression of BARD1 mRNA (PMID 23825117)
- [the compound analog binds to titanium dioxide] which results in decreased expression of BIRC5 mRNA (PMID 23825117)
- [the compound analog binds to titanium dioxide] which results in decreased expression of BMP2 mRNA (PMID 23825117)
- [the compound analog binds to titanium dioxide] which results in decreased expression of CCNA2 mRNA (PMID 23825117)
- [the compound analog binds to titanium dioxide] which results in decreased expression of CCNB2 mRNA (PMID 23825117)
- [the compound analog binds to titanium dioxide] which results in decreased expression of CCND1 mRNA (PMID 23825117)
- [the compound analog binds to titanium dioxide] which results in decreased expression of CCNE1 mRNA (PMID 23825117)
- [TLR4 protein co-treated with LY96 protein co-treated with CD14 protein] results in increased susceptibility to the compound analog (PMID 23680697)
- [[TLR4 protein co-treated with LY96 protein co-treated with CD14 protein] results in increased susceptibility to the compound analog] which results in increased expression of CXCL8 mRNA (PMID 23680697)
- [the compound analog binds to titanium dioxide] which results in increased expression of CDH5 mRNA (PMID 23825117)
- [the compound analog binds to titanium dioxide] which results in decreased expression of CDK1 mRNA (PMID 23825117)
- [the compound analog binds to titanium dioxide] which results in decreased expression of CDK2 mRNA (PMID 23825117)
- [the compound analog binds to titanium dioxide] which results in decreased expression of CDKN2C mRNA (PMID 23825117)
- [the compound analog binds to titanium dioxide] which results in decreased expression of CHTF18 mRNA (PMID 23825117)
- [the compound analog binds to titanium dioxide] which results in increased expression of COL12A1 mRNA (PMID 23825117)
- [the compound analog binds to titanium dioxide] which results in decreased expression of COL13A1 mRNA (PMID 23825117)
- [the compound analog binds to titanium dioxide] which results in increased expression of COL18A1 mRNA (PMID 23825117)
- IRAK1 mutant form inhibits the reaction [[the compound analog co-treated with Tetradecanoylphorbol Acetate] results in increased expression of CXCL8 mRNA] (PMID 23680697)
- IRAK1 mutant form inhibits the reaction [[the compound analog co-treated with Tetradecanoylphorbol Acetate] results in increased secretion of CXCL8 protein] (PMID 23680697)
- MYD88 mutant form inhibits the reaction [[the compound analog co-treated with Tetradecanoylphorbol Acetate] results in increased expression of CXCL8 mRNA] (PMID 23680697)
- MYD88 mutant form inhibits the reaction [[the compound analog co-treated with Tetradecanoylphorbol Acetate] results in increased secretion of CXCL8 protein] (PMID 23680697)
- TLR4 protein affects the reaction [[the compound analog co-treated with Tetradecanoylphorbol Acetate] results in increased expression of CXCL8 mRNA] (PMID 23680697)
- TLR4 protein affects the reaction [[the compound analog co-treated with Tetradecanoylphorbol Acetate] results in increased secretion of CXCL8 protein] (PMID 23680697)
- [the compound analog co-treated with Tetradecanoylphorbol Acetate] results in increased expression of CXCL8 mRNA (PMID 23680697)
- [the compound analog co-treated with Tetradecanoylphorbol Acetate] results in increased secretion of CXCL8 protein (PMID 23680697)
- [the compound analog binds to titanium dioxide] which results in increased expression of DDR2 mRNA (PMID 23825117)
- [the compound analog binds to titanium dioxide] which results in decreased expression of FEN1 mRNA (PMID 23825117)
- [the compound analog binds to titanium dioxide] which results in increased expression of G6PD mRNA (PMID 23825117)
- [the compound analog binds to titanium dioxide] which results in increased expression of GDF15 mRNA (PMID 23825117)
- [the compound analog binds to titanium dioxide] which results in increased expression of GJA5 mRNA (PMID 23825117)
- [the compound analog binds to titanium dioxide] which results in increased expression of GOT1 mRNA (PMID 23825117)
- [the compound analog binds to titanium dioxide] which results in increased expression of HMOX1 mRNA (PMID 23825117)
- [the compound analog binds to titanium dioxide] which results in decreased expression of HSPA6 mRNA (PMID 23825117)
- [the compound analog co-treated with Tetradecanoylphorbol Acetate] results in increased secretion of IL1B protein (PMID 23680697)
- [the compound analog binds to titanium dioxide] which results in increased expression of ITGA5 mRNA (PMID 23825117)
- [the compound analog binds to titanium dioxide] which results in increased expression of LAMA5 mRNA (PMID 23825117)
- [the compound analog binds to titanium dioxide] which results in increased expression of LTBP1 mRNA (PMID 23825117)
- [the compound analog binds to titanium dioxide] which results in increased expression of MAPK3 mRNA (PMID 23825117)
- [the compound analog binds to titanium dioxide] which results in increased expression of MFAP2 mRNA (PMID 23825117)
- [the compound analog binds to titanium dioxide] which results in decreased expression of MKI67 mRNA (PMID 23825117)
- [the compound analog binds to titanium dioxide] which results in increased expression of MMP1 mRNA (PMID 23825117)
- [the compound analog binds to titanium dioxide] which results in decreased expression of MSH6 mRNA (PMID 23825117)
- [the compound analog binds to titanium dioxide] which results in decreased expression of PCNA mRNA (PMID 23825117)
- [the compound analog binds to titanium dioxide] which results in increased expression of PORCN mRNA (PMID 23825117)
- [the compound analog binds to titanium dioxide] which results in increased expression of PSAP mRNA (PMID 23825117)
- [the compound analog binds to titanium dioxide] which results in decreased expression of PTGS2 mRNA (PMID 23825117)
- [the compound analog binds to titanium dioxide] which results in increased expression of PTGS2 mRNA (PMID 23825117)
- [the compound analog binds to titanium dioxide] which results in decreased expression of RFC4 mRNA (PMID 23825117)
- [the compound analog binds to titanium dioxide] which results in decreased expression of TK1 mRNA (PMID 23825117)
- [the compound analog co-treated with Tetradecanoylphorbol Acetate] results in increased secretion of TNF protein (PMID 23680697)
- [the compound analog binds to titanium dioxide] which results in decreased expression of TOP2A mRNA (PMID 23825117)
- [the compound analog binds to titanium dioxide] which results in decreased expression of TYMS mRNA (PMID 23825117)

Effects on cell and tissue processes:
- [the compound analog co-treated with Tetradecanoylphorbol Acetate] results in decreased cell population proliferation, in Blood, Cell Line, Tumor (PMID 23680697)
- the compound analog results in decreased glutathione biosynthetic process, in Foreskin, Dermis, Microvessels, Endothelial Cells (PMID 23825117)
- the compound analog results in decreased superoxide dismutase activity, in Foreskin, Dermis, Microvessels, Endothelial Cells (PMID 23825117)

Compound: Vitallium (MeSH D014800)
